butan-1-ol + NADP(+) = butanal + NADPH + H(+)
Rhea reaction RHEA:64708

Left side:
- butan-1-ol: CHEBI:28885; formula C4H10O, charge 0; SMILES CCCCO
- NADP(+) [NADP(3−)]: CHEBI:58349; formula C21H25N7O17P3, charge -3; SMILES NC(=O)c1ccc[n+]([C@@H]2O[C@H](COP(=O)([O-])OP(=O)([O-])OC[C@H]3O[C@@H](n4cnc5c(N)ncnc54)[C@H](OP(=O)([O-])[O-])[C@@H]3O)[C@@H](O)[C@H]2O)c1
Right side:
- butanal: CHEBI:15743; formula C4H8O, charge 0; SMILES CCCC=O
- NADPH [NADPH(4−)]: CHEBI:57783; formula C21H26N7O17P3, charge -4; SMILES NC(=O)C1=CN([C@@H]2O[C@H](COP(=O)([O-])OP(=O)([O-])OC[C@H]3O[C@@H](n4cnc5c(N)ncnc54)[C@H](OP(=O)([O-])[O-])[C@@H]3O)[C@@H](O)[C@H]2O)C=CC1
- H(+) [hydron]: CHEBI:15378; formula H, charge 1; SMILES [H+]
Reaction SMILES (left to right): CCCCO.NC(=O)C1=CC=C[N+]([C@@H]2O[C@H](COP(=O)([O-])OP(=O)([O-])OC[C@H]3O[C@@H](N4C=NC5=C4N=CN=C5N)[C@H](OP(=O)([O-])[O-])[C@@H]3O)[C@@H](O)[C@H]2O)=C1>>[H]C(=O)CCC.NC(=O)C1=CN([C@@H]2O[C@H](COP(=O)([O-])OP(=O)([O-])OC[C@H]3O[C@@H](N4C=NC5=C4N=CN=C5N)[C@H](OP(=O)([O-])[O-])[C@@H]3O)[C@@H](O)[C@H]2O)C=CC1.[H+]
Status: approved, chemically balanced.
Gene Ontology function: GO:0008106 alcohol dehydrogenase (NADP+) activity
Cross-references: MetaCyc ENZRXN-201-RXN; KEGG R03545
Specific form of: a primary alcohol + NADP(+) = an aldehyde + NADPH + H(+) (RHEA:15937)

Enzymes curated in Swiss-Prot (6 proteins, 3 organisms):
- Arabidopsis thaliana (Mouse-ear cress): AKR4C9, NADPH-dependent aldo-keto reductase, chloroplastic (Q0PGJ6; physiological direction right-to-left; experimental; PMID:21169366); ChlADR1, NADPH-dependent aldehyde reductase 1, chloroplastic (Q9FZ42; physiological direction right-to-left; experimental; PMID:21169366); ChlADR2, NADPH-dependent aldehyde reductase 2, chloroplastic (Q9SQR2; physiological direction right-to-left; experimental; PMID:21169366); SDR2b, Short-chain dehydrogenase/reductase 2b (Q9ZUH5; physiological direction right-to-left; experimental; PMID:21169366)
- Escherichia coli (strain K12): yqhD, NADPH-dependent aldehyde reductase YqhD (Q46856; experimental; PMID:15327949, PMID:18211903, PMID:20543070)
- Homo sapiens (Human): AKR1B10, Aldo-keto reductase family 1 member B10 (O60218; physiological direction right-to-left; experimental; PMID:36966166)

Literature: PMID:21169366
